Reaction: long-chain acyl-CoA:sterol O-acyltransferase
KEGG reaction R12496

Equation
Long-chain acyl-CoA + Sterol <=> CoA + Long-chain 3-hydroxysterol ester

Compounds
* CoA (C00010, C21H36N7O16P3S)
* Sterol (C00370, C17H28O)
* Long-chain acyl-CoA (C02843, C23H38N7O17P3S(CH2)2n)
* Long-chain 3-hydroxysterol ester (C22215, C18H27O2R)

Substrate-product pairs
* CoA / Long-chain acyl-CoA (RC00004)
* Sterol / Long-chain 3-hydroxysterol ester (RC00055)

Enzymes
* sterol O-acyltransferase (EC 2.3.1.26)

Cross-references
* RHEA: 59819
